Pathway figure: Different strategies to interfere with Rho-GTPase signaling pathway
Paper: Rho GTPases as therapeutic targets in cancer (Review). G.A. Cardama, et al. Int J Oncol. 2017 Oct;51(4):1025-1034. PMC5592879, F1

Caption: Different strategies to interfere with Rho-GTPase signaling pathway. A, Reduce isoprenoid precursors using statins or inhibition of farnesyl-transferases and geranylgeranyl transferases interfering with the prenylation of Rho GTPases, regulating spatial localization of the GTPase proteins. B, Activation cycle inhibition, by interfering Rho-GEF interaction. C, Interfering Rho-nucleotide binding. D, Direct inhibition of Rho GTPase effectors.
